# Phenylbutazone
KEGG drug group DG00745

[Class]
Anti-inflammatory
DG01504  Nonsteroidal anti-inflammatory drug (NSAID)
DG01947  Anti-inflammatory drug, pyrazolone
DG01949  Anti-inflammatory drug, phenylbutazone
Metabolizing enzyme inhibitor
DG01643  CYP2C9 inhibitor

[Members]
D00510  Phenylbutazone (JP19/USP/INN)
D08363  Phenylbutazone calcium
D08364  Phenylbutazone sodium

[Comment]
ATC code: M01AA01 M02AA01
